L-fucose metabolism in Shigella boydii serotype 4 (strain Sb227)

Class: Carbohydrate metabolism

Member: L-fucose mutarotase, gene fucU (SBO_2687), UniProt Q31XI7, EC 5.1.3.29
  alpha-L-fucose = beta-L-fucose [RHEA:25580]
  Location: Cytoplasm
  Evidence for the pathway: by sequence model
